CHI3L1
Type: protein
Organism: Homo sapiens
Identifier: P36222
Protein name: Chitinase-3-like protein 1

Curated causal relations that act on it:
- STAT6 (Signal transducer and activator of transcription 6) increases the expression of CHI3L1 by transcriptional regulation (indirect).
  Evidence (PMID 20508200; Homo sapiens, macrophage): Phosphorylated STAT6 dimerizes and translocates to the nucleus where it induces the expression of its target genes, including markers (Arg1, Chi3l3, Mrc1, Mgl1, and Retnla) and regulators (Pparalpha, Ppargamma and PGC-1?) of alternative activation.